BIX 01294
Homo sapiens, Comparative Toxicogenomics Database, MeSH C518299

BIX 01294 results in decreased activity of protein:
- EHMT2 (PMID 19531572)

BIX 01294 results in decreased expression of mRNA:
- EHMT2 (PMID 33378118)

BIX 01294 results in decreased expression of protein:
- EHMT2 (PMID 33378118)

BIX 01294 results in increased susceptibility to protein alternative form:
- IFNA2 (PMID 25079219)

BIX 01294 results in increased expression of protein:
- IRF7 (PMID 25079219)

Interactions in context:
- [BIX 01294 results in increased susceptibility to IFNA2 protein alternative form] which results in increased activity of CASP3 protein (PMID 25079219)
- [BIX 01294 results in increased susceptibility to Imatinib Mesylate] which results in increased activity of CASP3 protein (PMID 25079219)
- [[sodium arsenite results in increased abundance of Arsenic] which co-treated with BIX 01294] results in decreased expression of EHMT2 mRNA (PMID 33378118)
- [[sodium arsenite results in increased abundance of Arsenic] which co-treated with BIX 01294] results in decreased expression of EHMT2 protein (PMID 33378118)
- BIX 01294 promotes the reaction [IFNA2 protein alternative form results in increased expression of GBP1 mRNA] (PMID 25079219)
- BIX 01294 promotes the reaction [IFNA2 protein alternative form results in increased expression of GBP3 mRNA] (PMID 25079219)
- BIX 01294 promotes the reaction [IFNA2 protein alternative form results in increased expression of IFIT2 mRNA] (PMID 25079219)
- BIX 01294 promotes the reaction [IFNA2 protein results in increased expression of IFIT2 mRNA] (PMID 25079219)
- BIX 01294 promotes the reaction [IFNA2 protein alternative form results in increased expression of IFIT3 mRNA] (PMID 25079219)
- BIX 01294 promotes the reaction [IFNA2 protein results in increased expression of IFIT3 mRNA] (PMID 25079219)
- BIX 01294 promotes the reaction [IFNA2 protein alternative form results in increased expression of IRF7 mRNA] (PMID 25079219)
- BIX 01294 promotes the reaction [IFNA2 protein alternative form results in increased expression of OAS2 mRNA] (PMID 25079219)
- BIX 01294 promotes the reaction [IFNA2 protein alternative form results in increased expression of OAS3 mRNA] (PMID 25079219)
- [BIX 01294 results in increased susceptibility to IFNA2 protein alternative form] which results in increased cleavage of PARP1 protein (PMID 25079219)
- BIX 01294 inhibits the reaction [[sodium arsenite results in increased abundance of Arsenic] which results in decreased expression of MPG mRNA] (PMID 33378118)
- BIX 01294 inhibits the reaction [[sodium arsenite results in increased abundance of Arsenic] which results in decreased expression of MPG protein] (PMID 33378118)
- BIX 01294 inhibits the reaction [[sodium arsenite results in increased abundance of Arsenic] which results in decreased expression of PARP1 protein] (PMID 33378118)
- [BIX 01294 results in increased susceptibility to Imatinib Mesylate] which results in increased cleavage of PARP1 protein (PMID 25079219)
- BIX 01294 inhibits the reaction [[sodium arsenite results in increased abundance of Arsenic] which results in decreased expression of XRCC1 mRNA] (PMID 33378118)
- BIX 01294 inhibits the reaction [[sodium arsenite results in increased abundance of Arsenic] which results in decreased expression of XRCC1 protein] (PMID 33378118)

Effects on cell and tissue processes:
- [BIX 01294 results in increased susceptibility to IFNA2 protein alternative form] which results in increased apoptotic process, in K562 Cells (PMID 25079219)
- [BIX 01294 results in increased susceptibility to Imatinib Mesylate] which results in increased apoptotic process, in K562 Cells (PMID 25079219)
- BIX 01294 promotes the reaction [IFNA2 protein alternative form results in increased cell death], in K562 Cells (PMID 25079219)
- BIX 01294 promotes the reaction [Imatinib Mesylate results in increased cell death], in K562 Cells (PMID 25079219)
- BIX 01294 promotes the reaction [Imatinib Mesylate results in decreased cell population proliferation], in K562 Cells (PMID 25079219)
- BIX 01294 results in decreased cell population proliferation, in HeLa Cells (PMID 17289593)
- [BIX 01294 results in increased susceptibility to IFNA2 protein alternative form] which affects cell population proliferation, in Jurkat Cells (PMID 25079219)
- [BIX 01294 results in increased susceptibility to IFNA2 protein alternative form] which affects cell population proliferation, in HeLa Cells (PMID 25079219)
- [BIX 01294 results in increased susceptibility to IFNA2 protein alternative form] which affects cell population proliferation, in Keratinocytes, Cell Line, Transformed (PMID 25079219)
- [BIX 01294 results in increased susceptibility to IFNA2 protein alternative form] which results in decreased cell population proliferation, in K562 Cells (PMID 25079219)
- [BIX 01294 results in increased susceptibility to IFNA2 protein alternative form] which results in decreased cell population proliferation, in Blood, Cell Line, Tumor (PMID 25079219)
- BIX 01294 inhibits the reaction [[sodium arsenite results in increased abundance of Arsenic] which results in increased cellular response to DNA damage stimulus], in HaCaT Cells (PMID 33378118)
- BIX 01294 results in decreased histone H3-K9 dimethylation, in K562 Cells (PMID 25079219)
- BIX 01294 results in decreased histone H3-K9 dimethylation, in HeLa Cells (PMID 17289593)
- BIX 01294 results in decreased histone H3-K9 dimethylation, in HaCaT Cells (PMID 33378118)
- [[sodium arsenite results in increased abundance of Arsenic] which co-treated with BIX 01294] results in decreased histone H3-K9 dimethylation, in HaCaT Cells (PMID 33378118)
- BIX 01294 inhibits the reaction [sodium arsenite results in increased methylated histone binding], in HaCaT Cells (PMID 33378118)
- BIX 01294 promotes the reaction [Imatinib Mesylate affects negative regulation of mitotic cell cycle], in K562 Cells (PMID 25079219)
- BIX 01294 inhibits the reaction [Potassium Dichromate results in increased positive regulation of histone H3-K9 dimethylation], in Lung, Epithelial Cells, Cell Line (PMID 29391238)
- BIX 01294 inhibits the reaction [Potassium Dichromate results in increased positive regulation of histone H3-K9 trimethylation], in Lung, Epithelial Cells, Cell Line (PMID 29391238)
